unm_tc233b (ZFIN:ZDB-GENE-070117-142)
GO-CAM causal activity model. Organism: Danio rerio.

Annotated activities:
- ZDB-GENE-070117-142 acts causally upstream of or within developmental pigmentation [PMID 9007256]